Caption: Alkaloid biosynthesis in the stems of Dendrobium nobile. Red letters represent up-regulated expression (FDR were < 0.5 and fold change were ≥ 1.5), green letters represent down-regulated expression (FDR were < 0.5 and fold change were ≤ -1.5), and black letters represent no significant change in metabolite accumulation or gene expression. The orange box and letters indicate a pathway. Heatmaps show the level of increase and decrease of enzyme gene expression. Color scale on the top left represented normalized values of FPKM values and six boxes of each enzyme gene represented three biological replicates of DnS1 and DnS2, respectively. Dashed arrows indicate unverified steps in the pathway. HMGCS, hydroxymethylglutaryl-CoA synthase; HMGCR, hydroxymethylglutaryl-CoA reductase; MVK, mevalonate kinase; PMVK, phosphomevalonate kinase; MVD, diphosphomevalonate decarboxylase; ISPH, 4-hydroxy-3-methylbut-2-en-1-yl diphosphate reductase; DXS, 1-deoxy-D-xylulose-5-phosphate synthase; DXR, 1-deoxy-D-xylulose-5-phosphate reductoisomerase; ISPD, 2-C-methyl-D-erythritol 4-phosphate cytidylyltransferase; ISPE, 4-diphosphocytidyl-2-C-methyl-D-erythritol kinase; ISPF, 2-C-methyl-D-erythritol 2,4-cyclodiphosphate synthase; ISPG, 4-hydroxy-3-methylbut-2-enyl-diphosphate synthase; IDI, isopentenyl-diphosphate Delta-isomerase; ISPA, farnesyl diphosphate synthase; FCLY, farnesylcysteine lyase; FOLK, farnesol kinase; FLDH, NAD+-dependent farnesol dehydrogenase; FPOK, farnesyl phosphate kinase; AROG, 3-deoxy-7-phosphoheptulonate synthase; AROB, 3-dehydroquinate synthase; AROD, 3-dehydroquinate dehydratase I; AROE, shikimate dehydrogenase; AROK, shikimate kinase; AROA, 3-phosphoshikimate-1-carboxyvinyltransferase; AROC, chorismate synthase; PAT, bifunctional aspartate aminotransferase and glutamate; TYRAa, arogenate dehydrogenase; ADT, arogenate/prephenate dehydratase; AROH, chorismate mutase.
Paper: Metabolic and transcriptomic analyses elucidate a novel insight into the network for biosynthesis of carbohydrate and secondary metabolites in the stems of a medicinal orchid Dendrobium nobile. Yu-Wen Zhang, et al. Plant Divers. 2023 May;45(3):326-336. PMC10311107, F6
Pathway figure: Metabolic and transcriptomic analyses elucidate a novel insight into the network for biosynthesis of carbohydrate and secondary metabolites in the stems of a medicinal orchid Dendrobium nobile
